Organism: Salmonella newport (strain SL254)

Member: L-rhamnose mutarotase, gene rhaM (SNSL254_A4326), UniProt B4SZY8, EC 5.1.3.32
  alpha-L-rhamnose = beta-L-rhamnose [RHEA:25584]
  Location: Cytoplasm
  Evidence for the pathway: by sequence model

Pathway: L-rhamnose metabolism (carbohydrate metabolism) in Salmonella newport (strain SL254).
